Dihydromonacolin L-[lovastatin nonaketide synthase] thioesterase (gene LOVG, UniProt Q0C8M2, HMDBP13622); also called Esterase lovG, Lovastatin biosynthesis cluster protein G

Organism: Aspergillus terreus NIH2624
EC: 3.1.2.31
Specific function: Esterase; part of the gene cluster that mediates the biosynthesis of lovastatin (also known as mevinolin, mevacor or monacolin K), a hypolipidemic inhibitor of (3S)-hydroxymethylglutaryl-coenzyme A (HMG-CoA) reductase (HMGR) (PubMed:10334994, PubMed:12929390, PubMed:21495633). The first step in the biosynthesis of lovastatin is the production of dihydromonacolin L acid by the lovastatin nonaketide synthase lovB and the trans-acting enoyl reductase lovC via condensation of one acetyl-CoA unit and 8 malonyl-CoA units (PubMed:10334994, PubMed:10381407, PubMed:19900898, PubMed:22733743). Dihydromonacolin L acid is released from lovB by the thioesterase lovG (PubMed:23653178). Next, dihydromonacolin L acid is oxidized by the dihydromonacolin L monooxygenase lovA twice to form monacolin J acid (PubMed:12929390, PubMed:21495633). The 2-methylbutyrate moiety of lovastatin is synthesized by the lovastatin diketide synthase lovF via condensation of one acetyl-CoA unit and one malonyl-CoA unit (PubMed:19530726, PubMed:21069965). Finally, the covalent attachment of this moiety to monacolin J acid is catalyzed by the transesterase lovD to yield lovastatin (PubMed:10334994, PubMed:17113998, PubMed:18988191, PubMed:19875080, PubMed:24727900). LovD has broad substrate specificity and can also convert monacolin J to simvastatin using alpha-dimethylbutanoyl-S-methyl-3-mercaptopropionate (DMB-S-MMP) as the thioester acyl donor, and can also catalyze the reverse reaction and function as hydrolase in vitro (PubMed:19875080). LovD has much higher activity with LovF-bound 2-methylbutanoate than with free diketide substrates (PubMed:21069965).Esterase that catalyzes the release of covalently bound dihydromonacolin L from LovB during lovastatin biosynthesis.
Domains: FSH1 (PF03959)

Pathways:
lovastatin biosynthesis

Associated metabolites:
HMG-CoA

Gene Ontology:
Biological process: polyketide biosynthetic process
Molecular function: hydrolase activity, acting on ester bonds

References:
PMID 10334994, PMID 6933445, PMID 10381407, PMID 12929390, PMID 17113998, PMID 18988191, PMID 19875080, PMID 19530726, PMID 19900898, PMID 21069965, PMID 21495633, PMID 23653178, PMID 29236027, PMID 29932104, PMID 22733743, PMID 24727900